Peptides-holder (cpd36163) in ModelSEED biochemistry

formula C2H3NO2R2, charge 0; SMILES *[NH2+][C@@H](*)C(=O)[O-]

Synonyms: C-terminal proteinogenic amino-acid residue

MetaCyc Peptides-holder; ChEBI 90782

Formed in:
- H2O + signal-peptide <=> Peptides-holder (rxn40524)
- H2O + Dipeptidyl-Peptidase-III-Substrates <=> H+ + DIPEPTIDES + Peptides-holder (rxn40528, EC 3.4.14.4)
- H2O + General-Protein-Substrates <=> H+ + 2 Peptides-holder (rxn40535, EC 3.4.21.10, 3.4.21.100)
- H2O + Prothrombins <=> N-Terminal amino acid + Thrombins + Peptides-holder (rxn40672, EC 3.4.21.6, 3.4.21.60)
- H2O + prohormone <=> 2 Peptides-holder (rxn40805, EC 3.4.23.17)
- H2O + Collagens <=> H+ + 2 Peptides-holder (rxn40944, EC 3.4.24.3, 3.4.24.7)
- H2O + O-Sialoglycoproteins <=> H+ + 2 Peptides-holder (rxn41093, EC 3.4.24.57)
- H2O + protein-precursor <=> mature-protein + Peptides-holder (rxn41153, EC 3.4.21.75)
- H2O + Caseins <=> H+ + 2 Peptides-holder (rxn41306, EC 3.4.21.101, 3.4.21.32)
- H2O + Mitochondrial-Preproteins <=> Peptides-holder + MPP-processed-mitochonrial-proteins (rxn41382, EC 3.4.24.64)
- H2O + Lipoprotein-signal-peptide <=> 2 Peptides-holder (rxn41404, EC 3.4.21.-)
- H2O + ATP + General-Protein-Substrates <=> ADP + Phosphate + 2 Peptides-holder (rxn41408, EC 3.4.25.2)
- H2O + Peptides-with-Leader-Sequence <=> Leader-Sequences + Peptides-holder (rxn41562, EC 3.4.21.89)
- H2O + Dipeptidyl-Peptidase-II-Substrates <=> H+ + DIPEPTIDES + Peptides-holder (rxn41622, EC 3.4.14.2)
- H2O + Dipeptidyl-Peptidase-I-Substrates <=> H+ + DIPEPTIDES + Peptides-holder (rxn41704, EC 3.4.14.1)
- 2 H2O + coagulogen <=> Coagulin + 2 Peptides-holder (rxn41729, EC 3.4.21.86)
- H2O + Collagenases <=> Procollagenases + Peptides-holder (rxn41742, EC 3.4.24.80)
- H2O + Dipeptidyl-Peptidase-IV-Substrates <=> H+ + DIPEPTIDES + Peptides-holder (rxn41795, EC 3.4.14.5)
- H2O + Protein-C-terminal-L-Arginine <=> L-Arginine + Peptides-holder (rxn42094, EC 3.4.16.6, 3.4.17.10)
- H2O + OLIGOPEPTIDES <=> 2 Peptides-holder (rxn42199, EC 3.4.21.83, 3.4.24.16)
- H2O + Tripeptidyl-Peptidase-II-Substrates <=> H+ + TRIPEPTIDES + Peptides-holder (rxn42490, EC 3.4.14.10)
- H2O + Tubulins <=> L-Glutamate + Peptides-holder (rxn42492, EC 3.4.17.21)
- H2O + Caspase-8-Substrates <=> H+ + Peptides-holder + Peptide-with-C-terminal-Aspartate (rxn42514, EC 3.4.22.61)
- H2O + Caspase-6-Substrates <=> H+ + Peptides-holder + Peptide-with-C-terminal-Aspartate (rxn42516, EC 3.4.22.59)
- H2O + Tripeptidyl-Peptidase-I-Substrates <=> H+ + TRIPEPTIDES + Peptides-holder (rxn42690, EC 3.4.14.9)
- H2O + Fibrin <=> N-Terminal amino acid + Peptides-holder (rxn43000, EC 3.4.21.1, 3.4.21.2)
- H2O + TNF-alpha <=> active-TNF + Peptides-holder (rxn43024, EC 3.4.24.86)
- H2O + Factor-VIIIa <=> H+ + 2 Peptides-holder (rxn43166, EC 3.4.21.69)
- H2O + Glu-plasminogens <=> Plasmins + Peptides-holder (rxn43201, EC 3.4.23.48)
- H2O + Carboxypeptidase-Taq-Substrates <=> Amino-Acids-20 + Peptides-holder (rxn43222, EC 3.4.17.19)
- H2O + Factor-Va <=> H+ + 2 Peptides-holder (rxn43252)
- H2O + Egg-glycoprotein-Gp43 <=> Peptides-holder + Egg-glycoprotein-Gp41 (rxn43539, EC 3.4.21.120)
- H2O + Peptidyl-Dipeptidase-A-Substrates <=> DIPEPTIDES + Peptides-holder (rxn43613, EC 3.4.15.1)
- H2O + Exoaminopeptidase-Substrates <=> H+ + Amino-Acids-20 + Peptides-holder (rxn43614)
- H2O + Cathepsin-X-Substrates <=> L-Amino-Acids + Peptides-holder (rxn44231, EC 3.4.18.1)
- H2O + Carboxypeptidase-T-Substrates <=> Amino-Acids-20 + Peptides-holder (rxn44452, EC 3.4.17.18)
- H2O + Peptide-with-C-terminal-L-alanine <=> L-Alanine + Peptides-holder (rxn44784, EC 3.4.17.6)
- H2O + helper-component-proteinease <=> Cleaved-Helper-Comp-Proteinease + Peptides-holder (rxn44966, EC 3.4.22.45)
- H2O + big-endothelin <=> endothelin-1 + Peptides-holder (rxn45075, EC 3.4.24.71)
- H2O + RAD21-Cohesin-Subunits <=> 2 Peptides-holder (rxn45300, EC 3.4.22.49)
- H2O [inside] + ATP [inside] + Peptides-holder [inside] => ADP [inside] + Phosphate [inside] + H+ [inside] + Peptides-holder [outside] (rxn45527, EC 7.4.2.e)
- H2O + Proteins-Basic-C-terminal-Amino-Acids <=> Basic-Amino-Acids + Peptides-holder (rxn45688, EC 3.4.17.3)
- H2O + Complement-C5-precursor <=> Complement-5-alpha + Peptides-holder (rxn45813)
- H2O + alpha-Factor <=> 2 Peptides-holder (rxn45890, EC 3.4.23.35)
- H2O + Aminopeptidase-Substrates <=> H+ + Amino-Acids-20 + Peptides-holder (rxn45900)
- H2O + Peptidyl-Dipeptidase-Dcp-Substrates <=> DIPEPTIDES + Peptides-holder (rxn45974, EC 3.4.15.5)
- H2O + Caspase-7-Substrates <=> H+ + Peptides-holder + Peptide-with-C-terminal-Aspartate (rxn46606, EC 3.4.22.60)
- H2O + Peptide-with-C-terminal-Lysine <=> L-Lysine + Peptides-holder (rxn46756)
- H2O + IGFBP5 <=> 2 Peptides-holder (rxn46848, EC 3.4.24.79)
- H2O + Carboxypeptidase-A2-Substrates <=> Aromatic-Amino-Acids + Peptides-holder (rxn47420, EC 3.4.17.15)
- H2O + IGFBP4 <=> 2 Peptides-holder (rxn47504)
- H2O + Insulin-B-chains <=> H+ + 2 Peptides-holder (rxn47708)
- H2O + Carboxypeptidase-A-Substrates <=> L-Amino-Acids + Peptides-holder (rxn47741, EC 3.4.17.1)
- alpha-Amino acid + 5-L-GLUTAMYL-PEPTIDE <=> H+ + 5-L-Glutamyl amino acid + Peptides-holder (rxn47766)
- H2O + LIMULUS-CLOTTING-FACTOR-B <=> Activated-Factor-B + Peptides-holder (rxn47811, EC 3.4.21.84)
- H2O + Carboxypeptidase-C-Substrates <=> Amino-Acids-20 + Peptides-holder (rxn48290, EC 3.4.16.5)
- H2O + type-IV-prepillin <=> Cleaved-Type-IV-Prepillins + Peptides-holder (rxn48305, EC 3.4.23.43)
- H2O + Peptidyl-Dipeptidase-B-Substrates <=> DIPEPTIDES + Peptides-holder (rxn48407, EC 3.4.15.4)
- H2O + MPP-processed-mitochonrial-proteins <=> Processed-Mitochondrial-Proteins + Peptides-holder (rxn48539, EC 3.4.11.26)
- H2O + patellamide A precursor peptide containing azoline residues <=> Peptides-holder + patellamide A precursor peptide lacking leader peptide (rxn57015)
- 2 H2O + ATP + General-Protein-Substrates <=> ADP + Phosphate + 2 H+ + 2 Peptides-holder (rxn57044)
- H2O + microcin B17 precursor peptide containing azole residues <=> Peptides-holder + microcin B17 (rxn57412)
- H2O + a plasminogen <=> Plasmins + Peptides-holder (rxn59091)
- H2O [inside] + ATP [inside] + Peptides-holder [outside] => ADP [inside] + Phosphate [inside] + H+ [inside] + Peptides-holder [inside] (rxn59326)
- H2O + patellamide C precursor peptide containing azoline residues <=> Peptides-holder + patellamide C precursor peptide lacking leader peptide (rxn60591)
- H2O + a dipeptidyl-peptidase substrate <=> H+ + DIPEPTIDES + Peptides-holder (rxn60685)